SynGO synapse annotation of Myo6
GO-CAM causal activity model. Organism: Mus musculus.
Rationale: Fig3A shows that basal neurotransmission in the Schaffer collateral-CA1 synapse is impaired in GIPC1 null mice. Fig4 shows that paired-pulse facilitation is impaired in GIPC1 null mice, while LTP is normal (Fig S3), suggesting that presynaptic plasticity is impaired. Fig5 shows that BDNF-induced potentiation and synaptic vesicle release (Fig8) are absent in GIPC1 null mice, suggesting that this presynaptic signalling of this neuropeptide is impaired. 26/10/2017 Pim Literal: "The actions of BDNF upon synaptic plasticity occur through increased Bdnf gene expression, processing and release, leading to binding and activation of TrkB receptors in both pre- and postsynaptic sites3,4. Here we demonstrate that BDNF-induced neurotransmitter release relies upon Myo6 and the GIPC1 adaptor protein. GIPC1 binds directly to the Trk receptor24 as well as to Myo6 (refs. 28,30). A notable colocalization of GIPC1 and Myo6 exists in hippocampal neurons, which overlapped with the expression of TrkB receptors. Loss of either GIPC1 or Myo6 protein led to similar defects in presynaptic properties, as measured by PPF and PTP. In addition to hippocampal slice measurements, electrophysiological and FM 1-43 staining experiments using primary hippocampal cultures verified that Myo6 and GIPC1 were required for vesicle recycling in response to BDNF. Hence, BDNF can use GIPC1 and the Myo6 actin motor to modulate neurotransmitter release at presynaptic locations.". Experimental description: M&M:" Mutant mice. To generate a targeting construct for Gipc1 knockout mice, a genomic library (Stratagene) from 129SV/J mice ..."

Annotated activities:
1. activity of Myo6 [field potential recording, knockout: PMID 16819522]
   part of: presynaptic modulation of chemical synaptic transmission (occurs in glutamatergic synapse (part of hippocampal formation)) [PMID 16819522]
2. activity of Myo6 [field potential recording, knockout: PMID 16819522]
   part of: presynaptic modulation of chemical synaptic transmission (occurs in Schaffer collateral - CA1 synapse) [PMID 16819522]

Gene products: Myo6